Curated chemical-gene interactions, Comparative Toxicogenomics Database
Organism: Mus musculus

The compound results in decreased expression of mRNA:
- Cbll1, Gbp2b, Gjb1, Krt8, Ltf, Mucl1, Tex261, Zfp459 (PMID 21621594)

The compound results in increased expression of mRNA:
- Cxcl1, Il17a, Il4 (PMID 28826779)
- Lias, Serinc3 (PMID 21621594)
- Cxcl10 (PMID 23445166)

The compound results in increased expression of protein:
- Ifng, Il17a (PMID 28826779)
- Cxcl2 (PMID 23178550)
- Il2 (PMID 22381623)

The compound results in increased phosphorylation of protein:
- Akt1 (PMID 23445166)

The compound results in increased secretion of protein:
- Csf2 (PMID 22245253)

The compound results in decreased expression of protein:
- Cxcl2 (PMID 23178550)

The compound affects the expression of mRNA:
- Mup2 (PMID 21621594)

Interactions in context:
- [dibenzothiazyl disulfide co-treated with the compound] results in increased expression of IFNG protein (PMID 12062936)
- [diethylamine co-treated with the compound] results in increased expression of IFNG protein (PMID 12062936)
- [the compound co-treated with Ionomycin co-treated with Tetradecanoylphorbol Acetate] results in decreased expression of IL2 protein (PMID 15588918)
- [dibenzothiazyl disulfide co-treated with the compound] results in increased expression of IL4 protein (PMID 12062936)
- [diethylamine co-treated with the compound] results in increased expression of IL4 protein (PMID 12062936)

Effects on cell and tissue processes:
- the compound results in decreased cell population proliferation, in BALB 3T3 Cells (PMID 26159257)
- the compound results in increased leukocyte migration involved in inflammatory response, in Ear Auricle, Dermis (PMID 28826779)
- the compound results in increased positive regulation of cell death, in NIH 3T3 Cells (PMID 27836570)
- the compound results in increased positive regulation of neutrophil extravasation, in Ear Auricle, Epidermis (PMID 28826779)
- the compound results in increased skin epidermis development, in Ear Auricle, Epidermis (PMID 28826779)

Compound: Sodium Dodecyl Sulfate (MeSH D012967)
